Organism: Oryza sativa subsp. japonica (Rice)

Member: E3 SUMO-protein ligase SIZ1, gene SIZ1 (Os05g0125000), UniProt Q6L4L4, EC 2.3.2.-
  Location: Nucleus
  Function: Probable SUMO E3 ligase that may regulate Pi starvation responses.
Member: E3 SUMO-protein ligase SIZ2, gene SIZ2 (Os03g0719100), UniProt Q6ASW7, EC 2.3.2.-
  Location: Nucleus
  Function: Probable SUMO E3 ligase that may regulate Pi starvation responses.

Pathway: protein sumoylation (protein modification) in Oryza sativa subsp. japonica (Rice).
